Relations of Homo sapiens AARSD1 in Comparative Toxicogenomics Database, through Pathway Commons
Gene-to-gene relations here were derived automatically, often by joining two papers through a shared chemical. They need not mean that one gene acts on the other.

AARSD1 has its expression controlled by FGF2 [PMID 37664457].
AARSD1 has its state changed by AQP7 [PMID 11972053, 32406909]; AQP9 [PMID 11972053, 19341753, 32406909]; AS3MT [PMID 28537708, 32406909]; CTSL [PMID 23968587, 32406909]; GSTO1 [PMID 16930657, 32406909]; PNP [PMID 12928150, 19248796, 32406909]; SLCO1B1 [PMID 16479312, 32406909].
AARSD1 is affected by all-trans-retinoic acid [PMID 23724009]; arsenite(3-) [PMID 32406909]; benzo[a]pyrene [PMID 27901495]; bisphenol A [PMID 29275510]; caffeine [PMID 35688186]; cyclosporin A [PMID 20106945]; doxorubicin [PMID 29803840]; ethyl methanesulfonate [PMID 23649840]; ethylparaben [PMID 37690743]; iron dichloride [PMID 35984750]; ivermectin [PMID 32959892]; temozolomide [PMID 31758290]; tunicamycin [PMID 29453283]; urethane [PMID 28818685]; valproic acid [PMID 29154799].
AARSD1 is in a complex with G3BP1.